Organism: Homo sapiens
Source: DIANA-TarBase

Experimentally supported targets (7):
EEF1E1, EWSR1, FN1, FOXP1, STAT3, TPM4, VGLL4

microRNA: hsa-miR-4423-5p
